EC 2.4.1.355: poly(ribitol-phosphate) beta-N-acetylglucosaminyltransferase

Class: Transferases (EC 2.-.-.-) > Glycosyltransferases (EC 2.4.-.-) > Hexosyltransferases (EC 2.4.1.-)
Reaction catalysed:
- 4-O-[(D-ribitylphospho)(n)-di{(2R)-glycerylphospho}]-N-acetyl-beta-D-mannosaminyl-(1->4)-N-acetyl-alpha-D-glucosaminyl di-trans,octa-cis-undecaprenyl diphosphate + n UDP-N-acetyl-alpha-D-glucosamine = 4-O-([2-N-acetyl-beta-D-glucosaminyl-1-D-ribitylphospho](n)-di{[2R]-1-glycerylphospho})-N-acetyl-beta-D-mannosaminyl-(1->4)-N-acetyl-alpha-D-glucosaminyl di-trans,octa-cis-undecaprenyl diphosphate + n UDP + n H(+)
Rhea reactions: 4-O-[(D-ribitylphospho)(n)-di{(2R)-glycerylphospho}]-N-acetyl-beta-D-mannosaminyl-(1->4)-N-acetyl-alpha-D-glucosaminyl di-trans,octa-cis-undecaprenyl diphosphate + n UDP-N-acetyl-alpha-D-glucosamine = 4-O-([2-N-acetyl-beta-D-glucosaminyl-1-D-ribitylphospho](n)-di{[2R]-1-glycerylphospho})-N-acetyl-beta-D-mannosaminyl-(1->4)-N-acetyl-alpha-D-glucosaminyl di-trans,octa-cis-undecaprenyl diphosphate + n UDP + n H(+) (RHEA:55672)
Comments:
- Involved in the biosynthesis of poly(ribitol-phosphate) teichoic acids in the cell wall of the bacterium Staphylococcus aureus.
- This enzyme adds an N-acetyl-beta-D-glucosamine to the OH group at the 2 position of the ribitol phosphate units. cf. EC 2.4.1.70.
Cofactors recorded on its proteins: Mn(2+) (2)
Pathways recorded on its proteins:
- Cell wall biogenesis; poly(ribitol phosphate) teichoic acid biosynthesis (2)

Swiss-Prot proteins (2 in 2 organisms):
- Staphylococcus aureus (strain MW2): tarS (A0A0H3JVA1)
- Staphylococcus aureus (strain Mu50 / ATCC 700699): tarS (A0A0H3JPC6)
